Hr96, Hormone receptor-like in 96 (Drosophila melanogaster)

Lipid-related gene in the LIPID MAPS Proteome Database (LMP009064). Gene ID 42993. UniProt Q24143.

Synonyms: CG11783; dHR96; Dhr96; DHR96; Dmel\CG11783; HR96; NR1J1
Alternate names: CG11783-PA; Hr96-PA; hormone receptor-like in 96
Map Location: 96B16-96B17
Function: Binds selectively to the HSP27 20E response element.
Induction: By 20-hydroxyecdysone (20HE) 106 hours after egg laying.
Similarity: Belongs to the nuclear hormone receptor family. NR1 subfamily. {ECO:0000305}.
Similarity: Contains 1 nuclear receptor DNA-binding domain. {ECO:0000255 PROSITE-ProRule:PRU00407}.
Subcellular Location: Nucleus.
Reactome pathways: Gene Expression; Generic Transcription Pathway; Nuclear Receptor transcription pathway
GO function: RNA polymerase II regulatory region sequence-specific DNA binding (IDA); ligand-activated sequence-specific DNA binding RNA polymerase II transcription factor activity (NAS); steroid hormone receptor activity (IEA); zinc ion binding (IEA)
GO process: cholesterol homeostasis (IMP); intracellular receptor signaling pathway (NAS); regulation of glycogen metabolic process (IMP); response to starvation (IMP); triglyceride homeostasis (IMP)
GO component: nucleus (IEA)
Domains: Nuclear hormone receptor, ligand-binding; Nuclear hormone receptor, ligand-binding, core; Zinc finger, NHR/GATA-type; Zinc finger, nuclear hormone receptor-type